RIOK2 (Homo sapiens): relations recorded in HumanCyc
The pairs below are inferred automatically from reactions and complexes. Any citations are for those, not for the pair itself.

RIOK2 catalyses a step that follows the step catalysed by OGA [PMID 11788610].